7-cyano-7-deazaguanine biosynthesis in Acidovorax ebreus (strain TPSY) (Diaphorobacter sp. (strain TPSY))

Class: Purine metabolism

Member: 7-cyano-7-deazaguanine synthase, gene queC (Dtpsy_2234), UniProt B9MBJ3, EC 6.3.4.20
  7-carboxy-7-carbaguanine + NH4(+) + 2 ATP => 7-cyano-7-carbaguanine + 2 AMP + 2 diphosphate + 2 H(+) [RHEA:27982]
  7-carboxy-7-carbaguanine + ATP + H(+) => 7-carboxyadenylyl-7-carbaguanine + diphosphate [RHEA:85175]
  7-carboxyadenylyl-7-carbaguanine + NH4(+) => 7-amido-7-carbaguanine + AMP + 2 H(+) [RHEA:85179]
  7-amido-7-carbaguanine + ATP => 7-iminomethyladenylyl-7-carbaguanine + diphosphate [RHEA:85183]
  7-iminomethyladenylyl-7-carbaguanine => 7-cyano-7-carbaguanine + AMP + H(+) [RHEA:85187]
  Cofactors: Zn(2+)
  Evidence for the pathway: by sequence model
